MNXR207191: reaction in the MetaNetX namespace

Reaction: L-citrulline [side 1] + Na(+) [side 2] + L-serine [side 2] = L-citrulline [side 2] + Na(+) [side 1] + L-serine [side 1]
Mass and charge balanced. Transport between compartments.
Compounds:
- L-citrulline (MNXM1582139; vmhM:citr_L), C6H13N3O3, charge 0, SMILES NC(=O)NCCC[C@H]([NH3+])C(=O)[O-]
- Na(+) (MNXM27; chebi:29101), Na, charge 1, SMILES [Na+]
- L-serine (MNXM737787; chebi:33384), C3H7NO3, charge 0, SMILES [NH3+][C@@H](CO)C(=O)[O-]

The same reaction in each source database:
- VMH r1931: Sodium [extracellular] + L-serine [extracellular] + L-citrulline [cytosol] => Sodium [cytosol] + L-serine [cytosol] + L-citrulline [extracellular]
